An enzyme class
Reactions measured:
- NAD+ + H2O + (3S,5S)-3,5-Diaminohexanoate <-> NADH + H+ + NH3 + (S)-5-Amino-3-oxohexanoate
- H2O + NADP+ + (3S,5S)-3,5-Diaminohexanoate <-> H+ + NADPH + NH3 + (S)-5-Amino-3-oxohexanoate

EC 1.4.1.11, L-erythro-3,5-diaminohexanoate dehydrogenase (SABIO-RK enzyme)
Other names: L-erythro-3,5-diaminohexanoate:NAD+ oxidoreductase (deaminating); L-3,5-diaminohexanoate dehydrogenase
Class: Oxidoreductases > Acting on the CH-NH(2) group of donors > With NAD(+) or NADP(+) as acceptor